Reaction: ATP (MNXM3) + Uracil Monophosphate (MNXM722398) = ADP (MNXM40333) + Uracil Diphosphate (MNXM722397)
Not balanced or not checked.

The same reaction in each source database:
- ModelSEED: ATP + Uracil Monophosphate = ADP + Uracil Diphosphate

Names: Uridylate Kinase; JM_Cre_434; JM_Cre_436
EC numbers: 2.7.4.-
Source identifiers: ModelSEED rxn34030, ModelSEED rxn34031
MetaNetX MNXR180516
